Caption: Oncogenic Ras forms nanoclusters and promotes Raf dimerization, activation, and signaling in the mitogen-activated protein kinase (MAPK) pathway (Raf/MEK/ERK). In the cytosol, Raf is autoinhibited, but the high-affinity Ras–(RBD) Ras-binding domain interaction releases the autoinhibition. Raf is activated through side-by-side dimerization. Rap1 dilutes oncogenic Ras nanoclusters, suppressing Raf’s activation. Abbreviations: CRD, cysteine-rich domain; KD, kinase domain.
Paper: The Mystery of Rap1 Suppression of Oncogenic Ras. Ruth Nussinov, et al. Trends Cancer. ;6(5):369-379. PMC7211489, F1
Pathway figure: Oncogenic Ras forms nanoclusters and promotes Raf dimerization, activation, and signaling in the mitogen-activated protein kinase (MAPK) pathway (Raf/MEK/ERK)
